Regulator: SLC16A2
Type: protein
Organism: Homo sapiens
Identifier: P36021
Protein name: Monocarboxylate transporter 8

Targets:
- SLC16A2 down-regulates the quantity of 3,3',5'-triiodothyronine (small molecule) by relocalization. PMID 28153798
- SLC16A2 down-regulates the quantity of L-thyroxine (small molecule) by relocalization. PMID 28153798